MNXR201632: reaction in the MetaNetX namespace

Reaction: 2-oxoglutarate (MNXM1368744) [side 1] + heptanedioate (MNXM2555) [side 2] = 2-oxoglutarate (MNXM1368744) [side 2] + heptanedioate (MNXM2555) [side 1]
Mass and charge balanced. Transport between compartments.
Compounds:
- 2-oxoglutarate (MNXM1368744; chebi:16810), C5H4O5, charge -2, SMILES O=C([O-])CCC(=O)C(=O)[O-]
- heptanedioate (MNXM2555; chebi:36165), C7H10O4, charge -2, SMILES O=C([O-])CCCCCC(=O)[O-]

The same reaction in each source database:
- Rhea 71759: heptanedioate(in) + 2-oxoglutarate(out) = heptanedioate(out) + 2-oxoglutarate(in)
